A KEGG ortholog group

[Pathways]
ABC transporters (map02010)

[Functional classification]
KEGG Orthology (KO) > Brite Hierarchies > Protein families: signaling and cellular processes > Transporters
Transporters > ABC transporters, prokaryotic type > Metallic cation, iron-siderophore and vitamin B12 transporters > Ferric citrate transporter

This ortholog is ferric citrate transport system permease protein.
KEGG ortholog K23182
Symbol: fecD

[Genes in model organisms]
Escherichia coli K-12 MG1655: fecD
Bacillus subtilis subsp. subtilis 168: yfmE

[Cross-references]
COG: COG0609
TC: 3.A.1.14.1 3.A.1.14.8

[References]
Staudenmaier H et al. Nucleotide sequences of the fecBCDE genes and locations of the proteins suggest a periplasmic-binding-protein-dependent transport mechanism for iron(III) dicitrate in Escherichia coli. J Bacteriol 171:2626-33 (1989) PMID:2651410
